Reaction: 1,5-anhydro-D-fructose (MNXM1060) + NAD(P)H (MNXM162231) = NAD(P) (MNXM137) + 1,5-anhydro-D-mannitol (MNXM3777)
Not balanced or not checked.
Compounds:
- 1,5-anhydro-D-fructose (MNXM1060; chebi:16715), C6H10O5, charge 0, SMILES O=C1CO[C@H](CO)[C@@H](O)[C@@H]1O
- NAD(P)H (MNXM162231; metacycM:NADH-P-OR-NOP), C21H26N7O14P2*, charge -2, SMILES [*]O[C@@H]1[C@H](O)[C@@H](COP(=O)([O-])OP(=O)([O-])OC[C@H]2O[C@@H](N3C=CCC(C(N)=O)=C3)[C@H](O)[C@@H]2O)O[C@H]1N1C=NC2=C1N=CN=C2N
- NAD(P) (MNXM137; metacycM:NAD-P-OR-NOP), C21H25N7O14P2*, charge -1, SMILES [*]O[C@@H]1[C@H](O)[C@@H](COP(=O)([O-])OP(=O)([O-])OC[C@H]2O[C@@H]([N+]3=CC=CC(C(N)=O)=C3)[C@H](O)[C@@H]2O)O[C@H]1N1C=NC2=C(N)N=CN=C21
- 1,5-anhydro-D-mannitol (MNXM3777; chebi:49182), C6H12O5, charge 0, SMILES OC[C@H]1OC[C@@H](O)[C@@H](O)[C@@H]1O

The same reaction in each source database:
- MetaCyc: 1,5-anhydro-D-mannitol + NAD(P)+ <= 1,5-anhydro-D-fructose + NAD(P)H + H+
- ModelSEED: 1,5-Anhydro-D-mannitol + NAD-P-OR-NOP = H+ + 1,5-Anhydro-D-fructose + NADH-P-OR-NOP

Names: 1,5-anhydro-D-mannitol:NADP+ oxidoreductase; 1,5-anhydro-D-fructose reductase (1,5-anhydro-D-mannitol-forming); 1,5-anhydro-D-fructose reductase (ambiguous); 1.1.1.292-RXN.c; AFR
EC numbers: 1.1.1.292 (1,5-anhydro-D-fructose reductase (1,5-anhydro-D-mannitol-forming))
Source identifiers: MetaCyc 1.1.1.292-RXN, ModelSEED rxn16885
MetaNetX MNXR114897
